Possible Homo sapiens genes, matched automatically to the figure's text: KIT, PTEN, MTOR, RAD51, AMH
Possible Mus musculus genes, matched automatically to the figure's text: Kit, Kitl, Pten, Mtor, te, Rad51, Amh, Foxo3

Caption: (1) Ovarian cortex fragmentation disrupts the Hippo signaling pathway leading to dephosphorylation of YAP and TAZ, which (2) stimulates transcription of growth factors (GFs), including GDF9 and BMP15 (transforming growth factor-beta family). (3) GF and Kit-ligand (Kit-L) as well as (4) 740YP administration increase PI3K activity, whereas PTEN serves to keep follicles dormant. (5) Activation of the PI3K complex activates PIP2 to PIP3, which (6) leads to increased Akt expression. (7) Phosphorylated Akt upregulates mTOR, leading to downstream GF transcription, and (8) inhibits activation of RAD51 and FOXO3A. (9) This prevents nuclear export of FOXO3A, decreasing primordial follicle activation. Similarly, (10) anti-Müllerian hormone (AMH) decreases activation of phosphorylation of FOXO3A. Green arrows represent activation steps, and red bar-headed lines represent inhibition. AKT, protein kinase B; FOXO3, forkhead box O3; mTOR, mammalian target of rapamycin; PI3K, phosphatidylinositol-3-kinase; PIP2, phosphatidylinositol-4,5-bisphosphate; PIP3, phosphatidylinositol-3,4,5-bisphosphate; PMF, primordial follicle; PTEN, phosphatase and tensin homolog deleted on chromosome 10; TAZ, transcriptional coactivator with PDZ-binding motif; YAP, Yes-associated protein.
Paper: Recent advances in understanding primary ovarian insufficiency. Victoria Wesevich, et al. F1000Res. 2020;9:F1000 Faculty Rev-1101. PMC7477642, F2
Pathway figure: Selected pathways relevant for plausible salvaging of residual ovarian function in primary ovarian insufficiency
